# B9D1-B9D2-MKS1 complex

Organism: Homo sapiens
Source: CORUM
Cell line: HEK293T cells
Purification: coimmunoprecipitation
Reference: PMID 32726168

Subunits (3):
- B9D1 (B9 domain containing 1): B9 domain-containing protein 1
- B9D2 (B9 domain containing 2): B9 domain-containing protein 2
- MKS1 (MKS transition zone complex subunit 1): Tectonic-like complex member MKS1

Functions: ciliary transition zone; cilium assembly
